# 3-ketoacyl-CoA thiolase, mitochondrial (gene ACAA2, UniProt P42765, HMDBP00031, locus 18q21.1); also called Acetyl-CoA acyltransferase, Beta-ketothiolase, Mitochondrial 3-oxoacyl-CoA thiolase, T1

Organism: Homo sapiens
Type: enzyme
EC: 2.3.1.16, 2.3.1.9, 3.1.2.-, 3.1.2.1, 3.1.2.2
Location: Mitochondrion
General function: Involved in transferase activity, transferring acyl groups other than amino-acyl groups
Specific function: Abolishes BNIP3-mediated apoptosis and mitochondrial damage.
Domains: Thiolase_C (PF02803), Thiolase_N (PF00108)

## Reactions
Acyl-CoA+Acetyl-CoA = Coenzyme A+3-oxoacyl-CoA (experimental data)
Acyl-CoA+Acetyl-CoA = Coenzyme A+3-Oxoacyl-CoA (experimental data; R00391)
reaction R00829 (experimental data)
reaction R00927 (experimental data)
reaction R01177 (experimental data)
reaction R03778 (experimental data)
reaction R03858 (experimental data)
reaction R03991 (experimental data)
reaction R04546 (experimental data)
reaction R04742 (experimental data)
reaction R04747 (experimental data)

## Pathways
2-Methyl-3-Hydroxybutryl CoA Dehydrogenase Deficiency (SMP00137); 3-Hydroxy-3-Methylglutaryl-CoA Lyase Deficiency (SMP00138); 3-hydroxyisobutyric acid dehydrogenase deficiency (SMP00521); 3-hydroxyisobutyric aciduria (SMP00522); 3-Methylcrotonyl Coa Carboxylase Deficiency Type I (SMP00237); 3-Methylglutaconic Aciduria Type I (SMP00139); 3-Methylglutaconic Aciduria Type III (SMP00140); 3-Methylglutaconic Aciduria Type IV (SMP00141); Beta-Ketothiolase Deficiency (SMP00173); Carnitine palmitoyl transferase deficiency (I) (SMP00538); Carnitine palmitoyl transferase deficiency (II) (SMP00541); Ethylmalonic Encephalopathy (SMP00181); Fatty acid elongation (map00062); Fatty Acid Elongation In Mitochondria (SMP00054); Fatty acid Metabolism (SMP00051); fatty acid metabolism; Glutaric Aciduria Type I (SMP00185); Isobutyryl-coa dehydrogenase deficiency (SMP00523); Isovaleric acidemia (SMP00524); Isovaleric Aciduria (SMP00238); Long chain acyl-CoA dehydrogenase deficiency (LCAD) (SMP00539); Long-chain-3-hydroxyacyl-coa dehydrogenase deficiency (LCHAD) (SMP00544); Maple Syrup Urine Disease (SMP00199); Medium chain acyl-coa dehydrogenase deficiency (MCAD) (SMP00542); Methylmalonate Semialdehyde Dehydrogenase Deficiency (SMP00384); Methylmalonic Aciduria (SMP00200); Mitochondrial Beta-Oxidation of Long Chain Saturated Fatty Acids (SMP00482); Mitochondrial Beta-Oxidation of Medium Chain Saturated Fatty Acids (SMP00481); Mitochondrial Beta-Oxidation of Short Chain Saturated Fatty Acids (SMP00480); Propionic Acidemia (SMP00236); Short Chain Acyl CoA Dehydrogenase Deficiency (SCAD Deficiency) (SMP00235); Short-chain 3-hydroxyacyl-CoA dehydrogenase deficiency (SCHAD) (SMP00568); Trifunctional protein deficiency (SMP00545); Valine, leucine and isoleucine degradation (map00280); Valine, leucine and isoleucine degradation (map00280); Very-long-chain acyl coa dehydrogenase deficiency (VLCAD) (SMP00540)

## Associated metabolites
3a,7a,12a-Trihydroxy-5b-24-oxocholestanoyl-CoA; Choloyl-CoA; 3a,7a-Dihydroxy-5b-cholestanoyl-CoA; Chenodeoxycholoyl-CoA; Chenodeoxyglycocholoyl-CoA; Acetoacetyl-CoA; Hexanoyl-CoA; 3-Oxooctanoyl-CoA; Octanoyl-CoA; 3-Oxodecanoyl-CoA; Decanoyl-CoA (n-C10:0CoA); 3-Oxododecanoyl-CoA; Lauroyl-CoA; 3-Oxotetradecanoyl-CoA; Tetradecanoyl-CoA; 3-Oxohexadecanoyl-CoA; Coenzyme A; 5-Amino-2-oxopentanoic acid; 3-Oxohexanoyl-CoA; Butyryl-CoA; (2E)-Dodecenoyl-CoA; 2-Methylacetoacetyl-CoA; Spermidine; Acetyl-CoA; Palmityl-CoA; Heptadecanoyl CoA; Stearoyl-CoA; Eicosanoyl-CoA; Propionyl-CoA; Pentanoyl-CoA; Heptanoyl-CoA; Nonanoyl-CoA; Undecanoyl-CoA; Tetracosanoyl-CoA; Crotonoyl-CoA; Glutaconyl-CoA; trans-2-Hexenoyl-CoA; (2E)-Octenoyl-CoA; (2E)-Decenoyl-CoA; (2E)-Tetradecenoyl-CoA; 3Z-dodecenoyl-CoA; Isobutyryl-CoA; 2-Methylhexanoyl-CoA; Isovaleryl-CoA; Pristanoyl-CoA; 2-Methylbutyryl-CoA; Acrylyl-CoA; (2E)-Hexadecenoyl-CoA; trans-Octadec-2-enoyl-CoA; Succinyl-CoA; 3-Oxoadipyl-CoA

## Gene Ontology
Biological process: acetyl-CoA metabolic process; fatty acid beta-oxidation; negative regulation of apoptotic process; cholesterol biosynthetic process
Cellular component: mitochondrial inner membrane; mitochondrion
Function: catalytic activity; transferase activity; transferase activity, transferring acyl groups; transferase activity, transferring acyl groups other than amino-acyl groups
Molecular function: acetyl-CoA C-acyltransferase activity
Process: metabolic process

## References
PMID 15489334, PMID 19608861, PMID 18669648, PMID 8241273, PMID 15242332